Pathway figure: PPI of proteins in the AsA metabolic pathway
Paper: Differentially expressed protein and gene analysis revealed the effects of temperature on changes in ascorbic acid metabolism in harvested tea leaves. Hui Li, et al. Hortic Res. 2018;5:65. PMC6165846, Fig. 6
Candidate Homo sapiens genes, from OCR of the figure and alias matching: PGM2, PGM3, NT5C2

Caption: a Proteins involved in the AsA biosynthetic pathway. b Proteins involved in the AsA recycling pathway. Associations among proteins shared by tea plants and Arabidopsis jointly contribute to a common function
